Transcription factor: MEIS1 (Meis homeobox 1)
Species: Homo sapiens
Database: OmniPath curated transcription factor targets

Targets, with the resources that list them (4):
- SOX3 (SRY-box transcription factor 3): CollecTRI, DoRothEA, ExTRI, GEREDB, NTNU.Curated, Pavlidis2021, TRRUST; PMID 19799567, 22293114
- AR (androgen receptor): CollecTRI, DoRothEA, TRRUST; PMID 25158280
- PF4 (platelet factor 4): CollecTRI, DoRothEA, ExTRI, GEREDB, NTNU.Curated, TRRUST; PMID 12609849, 12732210, 15187018
- ITGA9 (integrin subunit alpha 9): CollecTRI, DoRothEA, TRRUST; PMID 23139255
